Olfr478 (MGI:MGI:3030312)
GO-CAM causal activity model. Organism: Mus musculus.

Annotated activities:
- Or5p6 acts causally upstream of or within sensory perception of smell [sequence alignment: PMID 14611657]
- Or5p6 acts causally upstream of or within G protein-coupled receptor signaling pathway [sequence alignment: PMID 14611657]
- Or5p6 has olfactory receptor activity [sequence alignment: PMID 14611657]
Other statements:
- Or5p6 (located in membrane) [sequence alignment: PMID 14611657]